A lipid-related gene of Arabidopsis thaliana (LIPID MAPS Proteome Database).

EC Number: 2.7.1.182
Catalytic Activity: CTP + phytol = CDP + phytyl phosphate.
Function: Involved in the activation and reutilization of phytol from chlorophyll degradation in plant metabolism, including tocopherol biosynthesis. Catalyzes the conversion of phytol to phytol monophosphate (PMP). {ECO:0000269 PubMed:16361393}.
Pathway: Cofactor biosynthesis; tocopherol biosynthesis.
Similarity: Belongs to the polyprenol kinase family. {ECO:0000305}.
Subcellular Location: Plastid, chloroplast membrane {ECO:0000305}; Multi-pass membrane protein {ECO:0000305}.

This is VTE5, phytol kinase 1 (Arabidopsis thaliana).